Curated chemical-gene interactions, Comparative Toxicogenomics Database
Organism: Homo sapiens

The compound results in increased expression of protein:
- PTGS2 (PMID 11854442)

Compound: dioctanoylphosphatidic acid (MeSH C084527)
